purine nucleobases degradation II (anaerobic) (MetaCyc pathway; reactions matched in BKMS-react)

- guanine deaminase (EC 3.5.4.3) [Homo sapiens GDA; Mus musculus Gda; Saccharomyces cerevisiae S288C GUD1; Escherichia coli K-12 guaD; Bacillus subtilis subsp. subtilis str. 168 guaD]: guanine + H2O = xanthine + NH3
   note: natural substrates
   ids: KEGG R01676; MetaCyc GUANINE-DEAMINASE-RXN; SABIO-RK 127; BRENDA BR22740
- aminoimidazolase (EC 3.5.4.8): 4-aminoimidazole + H2O = imidazol-4-one + NH3
   note: natural substrates
   ids: KEGG R04731; MetaCyc R13-RXN; BRENDA BR22745
- pyruvate synthase (EC 1.2.7.1); 2-oxoacid oxidoreductase (ferredoxin) (EC 1.2.7.11); 3-methyl-2-oxobutanoate dehydrogenase (ferredoxin) (EC 1.2.7.7): pyruvate + CoA + oxidized ferredoxin = acetyl-CoA + CO2 + reduced ferredoxin + 2 H+
   note: natural substrates, generic, protein
   ids: KEGG R01196; MetaCyc PYRUFLAVREDUCT-RXN; BRENDA BR29433
- formimidoyltetrahydrofolate cyclodeaminase (EC 4.3.1.4) [Homo sapiens FTCD; Mus musculus Ftcd]: 5-formimidoyltetrahydrofolate = 5,10-methenyltetrahydrofolate + NH3
   note: natural substrates
   ids: KEGG R02302; MetaCyc 4.3.1.4-RXN; SABIO-RK 2264; BRENDA BR3426
- glycine formimidoyltransferase (EC 2.1.2.4): 5-formimidoyltetrahydrofolate + glycine = tetrahydrofolate + N-formimidoylglycine
   note: natural substrates
   ids: KEGG R02729; MetaCyc GLYCINE-FORMIMINOTRANSFERASE-RXN; BRENDA BR43943
- methylenetetrahydrofolate dehydrogenase (NAD+) (EC 1.5.1.15) [Homo sapiens MTHFD2L, MTHFD2; Mus musculus Mthfd2l, Mthfd2; Saccharomyces cerevisiae S288C MTD1]; methylenetetrahydrofolate dehydrogenase (NADP+) (EC 1.5.1.5) [Homo sapiens MTHFD1, MTHFD2L; Mus musculus Mthfd1, Mthfd2l; Saccharomyces cerevisiae S288C ADE3, MIS1; Escherichia coli K-12 folD; Arabidopsis thaliana FOLD1, FOLD2, FOLD3, FOLD4; Bacillus subtilis subsp. subtilis str. 168 folD]: 5,10-methylenetetrahydrofolate + NADP+ = 5,10-methenyltetrahydrofolate + NADPH + H+
   note: natural substrates
   ids: KEGG R01220; MetaCyc METHYLENETHFDEHYDROG-NADP-RXN; SABIO-RK 73; BRENDA BR36902,BS454753
- glycine hydroxymethyltransferase (EC 2.1.2.1) [Homo sapiens SHMT1, SHMT2; Mus musculus Shmt1, Shmt2; Saccharomyces cerevisiae S288C SHM2, SHM1; Escherichia coli K-12 glyA; Arabidopsis thaliana SHM4, SHM5, SHM6, SHM7, SHM1, SHM2, SHM3; Bacillus subtilis subsp. subtilis str. 168 glyA]: 5,10-methylenetetrahydrofolate + glycine + H2O = tetrahydrofolate + L-serine
   note: natural substrates
   ids: KEGG R00945; MetaCyc GLYOHMETRANS-RXN; SABIO-RK 95; BRENDA BR40573
- acetate kinase (EC 2.7.2.1) [Escherichia coli K-12 ackA, eutP, eutQ; Bacillus subtilis subsp. subtilis str. 168 ackA]; propionate kinase (EC 2.7.2.15) [Escherichia coli K-12 tdcD]; carbamate kinase (EC 2.7.2.2) [Escherichia coli K-12 allK]; phosphoribosylglycinamide formyltransferase 1 (EC 2.1.2.2) [Homo sapiens GART; Mus musculus Gart; Saccharomyces cerevisiae S288C ADE8; Escherichia coli K-12 purN; Arabidopsis thaliana PUR3; Bacillus subtilis subsp. subtilis str. 168 purN]: ATP + acetate = ADP + acetyl phosphate
   note: natural substrates
   ids: KEGG R00315; MetaCyc ACETATEKIN-RXN; SABIO-RK 71; BRENDA BR47820
- xanthine dehydrogenase (EC 1.17.1.4) [Homo sapiens XDH; Mus musculus Xdh; Escherichia coli K-12 xdhA, xdhB; Arabidopsis thaliana XDH1, XDH2; Bacillus subtilis subsp. subtilis str. 168 pucA, pucC, pucD, pucE]: purine + NAD+ + H2O = 8-hydroxypurine + NADH + H+
   note: natural substrates
   ids: MetaCyc RXN-8753; BRENDA BS359321
-  (EC 4.1.1); no enzyme assigned: 5-Aminoimidazole + CO2 <=> 5-Amino-4-imidazole carboxylate
   note: natural substrates
   ids: KEGG R04732; MetaCyc R62-RXN
-  (EC 3.5.2): N-Formiminoglycine <=> Imidazolone + H2O
   note: natural substrates
   ids: KEGG R04026; MetaCyc R63-RXN
- xanthine dehydrogenase (EC 1.17.1.4) [Homo sapiens XDH; Mus musculus Xdh; Escherichia coli K-12 xdhA, xdhB; Arabidopsis thaliana XDH1, XDH2; Bacillus subtilis subsp. subtilis str. 168 pucA, pucC, pucD, pucE]: hypoxanthine + H2O + NAD+ = 6,8-dihydroxypurine + NADH + H+
   note: natural substrates
   ids: MetaCyc RXN-8751
- xanthine dehydrogenase (EC 1.17.1.4) [Homo sapiens XDH; Mus musculus Xdh; Escherichia coli K-12 xdhA, xdhB; Arabidopsis thaliana XDH1, XDH2; Bacillus subtilis subsp. subtilis str. 168 pucA, pucC, pucD, pucE]; xanthine oxidase (EC 1.17.3.2) [Homo sapiens XDH; Mus musculus Xdh]: xanthine + NAD+ + H2O = urate + NADH + H+
   note: natural substrates
   ids: KEGG R02103; MetaCyc RXN0-901; SABIO-RK 196; BRENDA BR48027
-  (EC 3.5.2); no enzyme assigned: Xanthine + H2O <=> 5-Ureido-4-imidazole carboxylate
   note: natural substrates
   ids: KEGG R02141; MetaCyc R127-RXN
- phosphate butyryltransferase (EC 2.3.1.19) [Bacillus subtilis subsp. subtilis str. 168 yqiS]; phosphate propanoyltransferase (EC 2.3.1.222); phosphate acetyltransferase (EC 2.3.1.8) [Escherichia coli K-12 eutD, pta; Bacillus subtilis subsp. subtilis str. 168 pta]: acetyl-CoA + phosphate = CoA + acetyl phosphate
   note: natural substrates
   ids: KEGG R00230; MetaCyc PHOSACETYLTRANS-RXN; SABIO-RK 72; BRENDA BR44082
- methenyltetrahydrofolate cyclohydrolase (EC 3.5.4.9) [Homo sapiens MTHFD1, MTHFD2L, MTHFD2; Mus musculus Mthfd1, Mthfd2l, Mthfd2; Saccharomyces cerevisiae S288C ADE3, MIS1; Escherichia coli K-12 folD; Arabidopsis thaliana FOLD1, FOLD2, FOLD3, FOLD4; Bacillus subtilis subsp. subtilis str. 168 folD]: 5,10-methenyltetrahydrofolate + H2O = 10-formyltetrahydrofolate
   note: natural substrates
   ids: KEGG R01655; MetaCyc METHENYLTHFCYCLOHYDRO-RXN; SABIO-RK 74; BRENDA BR22746
- L-serine ammonia-lyase (EC 4.3.1.17) [Homo sapiens SDS, SDSL, SRR; Mus musculus Sds, Sdsl, Srr; Saccharomyces cerevisiae S288C CHA1, SDL1, YIL168W; Escherichia coli K-12 sdaA, sdaB, tdcB, tdcG; Arabidopsis thaliana SR; Bacillus subtilis subsp. subtilis str. 168 sdaAA, sdaAB]; no enzyme assigned: L-serine = 2-aminoprop-2-enoate + H2O
   note: a part of multi-step reaction   ec 4.3.1.17 (see R00220, R00590+R08698)   unclear reaction (see R00590+R08699); natural substrates
   ids: KEGG R00590; MetaCyc RXN-15125; BRENDA BR50833
- no enzyme assigned: 8-hydroxypurine + H2O + NAD+ = 6,8-dihydroxypurine + NADH + H+
   note: natural substrates
   ids: MetaCyc RXN-8754
- xanthine dehydrogenase (EC 1.17.1.4) [Homo sapiens XDH; Mus musculus Xdh; Escherichia coli K-12 xdhA, xdhB; Arabidopsis thaliana XDH1, XDH2; Bacillus subtilis subsp. subtilis str. 168 pucA, pucC, pucD, pucE]: 6,8-dihydroxypurine + NAD+ + H2O = urate + NADH
   note: natural substrates
   ids: MetaCyc RXN-8752; BRENDA BS359316
-  (EC 3.5.1);  (EC 3.5.3): 5-Ureido-4-imidazole carboxylate + H2O <=> 5-Amino-4-imidazole carboxylate + Ammonia + CO2
   note: natural substrates
   ids: KEGG R04857; MetaCyc R128-RXN
- formyltetrahydrofolate deformylase (EC 3.5.1.10) [Escherichia coli K-12 purU; Arabidopsis thaliana PURU1, PURU2; Bacillus subtilis subsp. subtilis str. 168 purU]: 10-formyltetrahydrofolate + H2O = formate + tetrahydrofolate
   note: This reaction produces formate from formyl-THF, providing the major source of formate for the purT-dependent synthesis of 5'-phosphoribosyl-N-formylglycinamide (FGAR) during aerobic growth. It may also play a role in regulating the 1-carbon pool.; natural substrates
   ids: KEGG R00944; MetaCyc FORMYLTHFDEFORMYL-RXN; SABIO-RK 1259; BRENDA BR22680
-  (EC SPONTANEOUS); tryptophanase (EC 4.1.99.1) [Escherichia coli K-12 tnaA]; tyrosine phenol-lyase (EC 4.1.99.2); L-serine ammonia-lyase (EC 4.3.1.17) [Homo sapiens SDS, SDSL, SRR; Mus musculus Sds, Sdsl, Srr; Saccharomyces cerevisiae S288C CHA1, SDL1, YIL168W; Escherichia coli K-12 sdaA, sdaB, tdcB, tdcG; Arabidopsis thaliana SR; Bacillus subtilis subsp. subtilis str. 168 sdaAA, sdaAB]; cysteine-S-conjugate beta-lyase (EC 4.4.1.13) [Homo sapiens KYAT1, KYAT3; Mus musculus Kyat1, Kyat3; Saccharomyces cerevisiae S288C IRC7, STR3; Escherichia coli K-12 malY, metC; Arabidopsis thaliana At3g57050; Bacillus subtilis subsp. subtilis str. 168 patB, metC]; L-cysteate sulfo-lyase (EC 4.4.1.25); L-cysteine desulfidase (EC 4.4.1.28) [Escherichia coli K-12 metC; Arabidopsis thaliana LCD]; L-cystine beta-lyase (EC 4.4.1.35) [Arabidopsis thaliana CORI3]: 2-aminoprop-2-enoate = 2-iminopropanoate
   note: natural substrates
   ids: MetaCyc RXN-15124; BRENDA BR50834
- formate dehydrogenase (EC 1.17.1.9) [Saccharomyces cerevisiae S288C FDH1; Escherichia coli K-12 fdoG; Arabidopsis thaliana FDH1]: formate + NAD+ = CO2 + NADH + H+
   note: natural substrates
   ids: KEGG R00519; MetaCyc 1.2.1.2-RXN; SABIO-RK 939; BRENDA BR29391
- 2-iminobutanoate/2-iminopropanoate deaminase (EC 3.5.99.10) [Homo sapiens RIDA; Mus musculus Rida; Escherichia coli K-12 ridA; Arabidopsis thaliana RIDA; Bacillus subtilis subsp. subtilis str. 168 ridA]; tryptophanase (EC 4.1.99.1) [Escherichia coli K-12 tnaA]; tyrosine phenol-lyase (EC 4.1.99.2); L-serine ammonia-lyase (EC 4.3.1.17) [Homo sapiens SDS, SDSL, SRR; Mus musculus Sds, Sdsl, Srr; Saccharomyces cerevisiae S288C CHA1, SDL1, YIL168W; Escherichia coli K-12 sdaA, sdaB, tdcB, tdcG; Arabidopsis thaliana SR; Bacillus subtilis subsp. subtilis str. 168 sdaAA, sdaAB]; cysteine-S-conjugate beta-lyase (EC 4.4.1.13) [Homo sapiens KYAT1, KYAT3; Mus musculus Kyat1, Kyat3; Saccharomyces cerevisiae S288C IRC7, STR3; Escherichia coli K-12 malY, metC; Arabidopsis thaliana At3g57050; Bacillus subtilis subsp. subtilis str. 168 patB, metC]; L-cysteate sulfo-lyase (EC 4.4.1.25); L-cysteine desulfidase (EC 4.4.1.28) [Escherichia coli K-12 metC; Arabidopsis thaliana LCD]; L-cystine beta-lyase (EC 4.4.1.35) [Arabidopsis thaliana CORI3]: 2-iminopropanoate + H2O = pyruvate + NH3
   note: natural substrates
   ids: MetaCyc RXN-15127; BRENDA BR50835
Gene names in square brackets are Swiss-Prot proteins with that EC number.